Organism: Saccharomyces cerevisiae S288C
EC: 3.1.3.48
General function: regulation of cyclin-dependent protein serine/threonine kinase activity
Specific function: Terminates the cell cycle delay. Reverses the CDC28 phosphorylation catalyzed by SWE1.

Gene Ontology:
Function: protein tyrosine phosphatase activity; G2/M transition of mitotic cell cycle; cell division; mitotic nuclear division; regulation of cyclin-dependent protein serine/threonine kinase activity; intracellular

Protein: M-phase inducer phosphatase (MIH1, YMR036C, UniProt P23748); also called Mitosis initiation protein MIH1, Mitotic inducer homolog